Organism: Homo sapiens
Source: PanglaoDB, cell type

Members (70):
1. ABLIM3, AKAP7, ATF6B, BARHL2, BBC3, BTBD10, CACNB3, CCDC184, CDK14, CHRNA6, CHRNB3, CPNE4, CPNE5, CSDC2, DCTN1, DNER, DPP10, DTX1, EFNA3, EVC2, FBXO44, FGF12, FXYD7, GALNT14, GALNT9, GALNTL6, GGT7, GPHN, GRIP1, HPCA, IGLON5, IRX5, IRX6, ISL1, KCTD8, KLHDC8A, LHFPL5, MAB21L2, MTUS2, NARF, NEFM, NELL1, NGF, NHLH2, NKAIN3, POU4F1, POU4F2, POU6F2, PRKCA, Q9DB38
2. RBPMS, RBPMS2, RNU1-1, RTN2, SCAPER, SHD, SIX6, SLC17A6, SLC29A4, SMIM18, SNCG, SNX16, SRRM3, STOML1, SYT16, THEM4, TMEM163, TOX2, TTLL1, YDJC

Category: Retinal ganglion cells